Ap1b1: innate immunity interactions
Curated in InnateDB. Organism: Mus musculus.

- Ap1b1 interacts with Grb2 (physical association). anti bait coimmunoprecipitation, Schwann cell, PMID 18789888